Male preputial separation, failed/delayed
Key event 2401, AOP-Wiki

Level of organisation: Tissue
Organ: prepuce of penis
Component: process delayed balanopreputial separation (MP:0008940), object prepuce of penis (UBERON:0001332), action delayed
Component: process delayed balanopreputial separation (MP:0008940), object prepuce of penis (UBERON:0001332), action arrested
Upstream events: Preputial epithelial morphogenesis, disrupted
Taxa (evidence): mammals (high), Mus musculus (high), Homo sapiens (high), Rattus norvegicus (high)
Life stages: Development (high), 1 to < 3 months (high)
Sex: Male (high)

Part of:
- Androgen receptor antagonism leads to delayed preputial separation via reduced fibroblast growth factor in genital-tubercle tissues (AOP 619, as adverse outcome)

How it works:
This state is characterized by failure or delay in the natural detachment of the prepuce from the glans penis.
The biological compartment this is measured in is the glans penis, glans-prepuce adhesion interface, and preputial epithelium.
Normal preputial separation serves protective, mechanical, immunological and erogenous functions (Paraboschi and Garriboli 2020). Biological consequences of a failure in this separation fall into the same areas.

How it is measured or detected:
Gross anatomical observations are a direct, standardized, and reproducible strategy and can be conducted periodically. Binary scoring and ordinal scales can be employed to describe degree of separation and timing.

Taxonomic applicability:
Taxonomic Applicability
Delayed/failed preputial separation is limited to mammals because the process is unique to mammalian foreskin anatomy. It is well documented in rats and mice as a developmental milestone (Gray et al., 2001). It also occurs in humans but isn’t understood as a standardized developmental marker (Cunha et al., 2020).
Lifestage Applicability
Preputial separation is a maturation event that takes place postnatally. It is an indicator of the onset of puberty in rodents, typically occuring 4-5 weeks after birth in mice and 6-7 weeks after birth in rats. In humans, it is a variable and ongoing process starting in infancy with significant physiological shifts coinciding with puberty. In all cases, if separation has not occurred by adulthood, it has failed permanently.
Sex Applicability
Male preputial separation refers to the detachment of the foreskin from glans penis thereby limiting the applicability to the male.

References:
Cunha, G. R., Sinclair, A., Cao, M., & Baskin, L. S. (2020). Development of the human prepuce and its innervation. Differentiation, 111, 22-40.
Federal Insecticide, Fungicide, and Rodenticide Act, 7 U.S.C. §§ 136–136y (2023).
Gray Jr, L. E., Ostby, J., Furr, J., Wolf, C. J., Lambright, C., Parks, L., ... & Guillette, L. (2001). Effects of environmental antiandrogens on reproductive development in experimental animals. Apmis, 109(S103), S302-S319.
OECD (2001), Test No. 416: Two-Generation Reproduction Toxicity, OECD Guidelines for the Testing of Chemicals, Section 4, OECD Publishing, Paris, https://doi.org/10.1787/9789264070868-en.
OECD (2025), Test No. 443: Extended One-Generation Reproductive Toxicity Study, OECD Guidelines for the Testing of Chemicals, Section 4, OECD Publishing, Paris, https://doi.org/10.1787/9789264185371-en.
Paraboschi, I., Garriboli, M. (2020). Medical and Surgical Uses of the Prepuce. In: Normal and Abnormal Prepuce. Springer, Cham. https://doi.org/10.1007/978-3-030-37621-5_8
Toxic Substances Control Act, as amended by the Frank R. Lautenberg Chemical Safety for the 21st Century Act, 15 U.S.C. §§ 2601–2697 (2023
U.S. Environmental Protection Agency. (2013, June 14). Endocrine disruptor screening program; final policies and procedures for screening Safe Drinking Water Act substances. Federal Register. https://www.federalregister.gov/documents/2013/06/14/2013-14228/endocrine-disruptor-screening-program-final-policies-and-procedures-for-screening-safe-drinking
U.S. Environmental Protection Agency. Final List of Initial Pesticide Active Ingredients and Pesticide Inert Ingredients to be Screened Under the Federal Food, Drug, and Cosmetic Act [Document ID EPA-HQ-OPPT-2004-0109-0080]. Regulations.gov. https://www.regulations.gov/document/EPA-HQ-OPPT-2004-0109-0080
U.S. Environmental Protection Agency, Office of Prevention, Pesticides and Toxic Substances. (1998). Health Effects Test Guidelines: OPPTS 870.3800—Reproduction and fertility effects. https://www.epa.gov/test-guidelines-pesticide-registration/series-870-health-effects-test-guidelines